Organism: Homo sapiens
Source: CollecTRI2 (part 2 of 4)
Regulator class: candidate transcription cofactor
Content: signed links from curated resources and from text mining of abstracts (ExTRI2); counts in brackets are statements of an increase or a decrease

Activated targets, continued:
- TFPI2 (tissue factor pathway inhibitor 2): ExTRI2 (3 up, 1 down); PMID 21515313, 38129361, 24398474
- GDNF (glial cell derived neurotrophic factor): ExTRI2 (6 up, 0 down); PMID 22499581, 19721135, 18164817, 17108126, 16831515
- CCR2: ExTRI2 (2 up, 0 down); PMID 15976001, 33967693
- BBC3: ExTRI2 (39 up, 0 down); PMID 21995961, 23056511, 25891762, 21725994, 22021910, 24289330, 19638343, 21147505 and 15 more
- FCGR1A: ExTRI2; PMID 26649902
- NAT10: ExTRI2; PMID 37277492
- FUT2: ExTRI2 (2 up, 0 down); PMID 17673542, 37007789
- HSPA1B: ExTRI2 (3 up, 1 down); PMID 15884019, 24140437, 15176439, 21457723, 32018209
- BMI1: ExTRI2; PMID 35794816
- TNF: ExTRI2 (221 up, 23 down); PMID 16881863, 19043087, 24548427, 25047119, 22450316, 19628795, 33690262, 19167327 and 198 more
- KRT4: ExTRI2; PMID 16480952
- PLA2G1B: ExTRI2; PMID 11042196
- CXCL17: ExTRI2; PMID 33932472
- TBR1: ExTRI2; PMID 16564547
- MTTP: ExTRI2; PMID 17647275
- HDAC4: ExTRI2; PMID 28154524
- LCN2: ExTRI2 (10 up, 1 down); PMID 32712458, 32373311, 34439364, 29098164, 35989326, 24149112, 37011503
- ITPR1 (inositol 1,4,5-trisphosphate receptor type 1): ExTRI2; PMID 22643045
- CBR1: ExTRI2 (2 up, 0 down); PMID 28402256, 27522468
- TNFRSF11B: ExTRI2 (24 up, 1 down); PMID 17516544, 28163121, 25677506, 29908298, 25263088, 33840687, 26744072, 26935864 and 10 more
- SORBS1 (sorbin and SH3 domain containing 1): ExTRI2; PMID 35196185
- PLA2G4A: ExTRI2 (8 up, 0 down); PMID 11042196, 11559711, 33335297, 19280714, 15540987, 33658925, 22949356, 24101387
- E2F1: ExTRI2 (2 up, 1 down); PMID 10075927, 37347496, 25445542
- COL11A2: ExTRI2 (3 up, 0 down); PMID 27321552, 23965728, 35229981, 24928205, 29535541, 37087586
- CAMP: ExTRI2 (3 up, 0 down); PMID 29672953, 19439978
- ACADM: ExTRI2; PMID 35750235
- RHOU: ExTRI2 (2 up, 0 down); PMID 30654518
- USP11: ExTRI2; PMID 25613375
- MMP19 (matrix metallopeptidase 19): ExTRI2; PMID 14708598
- ITGB1: ExTRI2; PMID 31711924
- MAPT: ExTRI2 (4 up, 0 down); PMID 27466283, 29245902, 26139609, 29126968, 24175110, 16772869, 15228592
- IGF1R: ExTRI2; PMID 24132550, 29953416
- PFKM: ExTRI2 (2 up, 0 down); PMID 18469002
- SPRR1B: ExTRI2 (3 up, 0 down); PMID 11792626, 12091247, 20042643
- TRPV1: ExTRI2; PMID 18509045
- IL34: ExTRI2 (6 up, 0 down); PMID 21181166, 22039170, 22264405
- WNT5A: ExTRI2 (4 up, 1 down); PMID 28587781, 24728340, 30172652, 33804101, 35506262
- IL11 (interleukin 11): ExTRI2 (2 up, 0 down); PMID 23027619
- TRPV6: ExTRI2; PMID 29758225
- ADAM9: ExTRI2 (4 up, 0 down); PMID 36267325, 25646025, 29432845
- HSP90AA1: ExTRI2 (3 up, 0 down); PMID 12903443, 28190264, 36343453
- SLC1A2: ExTRI2 (4 up, 2 down); PMID 26732590, 34333051, 27430327, 37888720
- RPS6KB1: ExTRI2 (2 up, 1 down); PMID 12555062, 22322152, 23816567, 23184810
- HBG1: ExTRI2 (2 up, 0 down); PMID 24914133
- RBBP6: ExTRI2; PMID 33683013
- PTK2B: ExTRI2; PMID 8939945
- WNT10B: ExTRI2 (2 up, 0 down); PMID 33804101, 17334647
- FOXP1: ExTRI2 (2 up, 0 down); PMID 33716296
- GFAP: ExTRI2 (13 up, 5 down); PMID 22387108, 30628825, 30700204, 24123203, 25752945, 17038307, 18322086, 28119076 and 4 more
- MARVELD2: ExTRI2 (2 up, 0 down); PMID 20533305
- CD81: ExTRI2; PMID 32350244
- PDGFC (platelet derived growth factor C): ExTRI2; PMID 15247255
- ADAMTS13: ExTRI2; PMID 38177376
- IL2: ExTRI2 (32 up, 1 down); PMID 9556577, 11287617, 10811224, 11441089, 10817758, 22753939, 11506194, 9362525 and 21 more
- ARHGDIB: ExTRI2; PMID 37635218
- CCL5: ExTRI2 (31 up, 1 down); PMID 26096887, 12842758, 19124744, 17015748, 24882804, 26937641, 10706714, 12153684 and 20 more
- GLRX2: ExTRI2; PMID 25647640
- SNAI2: ExTRI2 (4 up, 2 down); PMID 17295233, 19289495, 29416651, 33303976, 23567973, 37919754
- LOXL2: ExTRI2 (3 up, 0 down); PMID 29728125
- SND1: ExTRI2; PMID 30187485, 28011284
- PSMD10: ExTRI2 (2 up, 0 down); PMID 25294684
- TNFSF11: ExTRI2 (11 up, 0 down); PMID 33952303, 25263088, 22099899, 28000869, 26420479, 32790170, 23500899
- SMAD3: ExTRI2 (3 up, 0 down); PMID 20581097, 32064783, 18552272, 17197157, 17554369
- TAOK3: ExTRI2; PMID 32807497
- RYR2: ExTRI2 (2 up, 0 down); PMID 21612318
- RBPJ: ExTRI2; PMID 21731759
- CXCR2 (C-X-C motif chemokine receptor 2): ExTRI2 (2 up, 1 down); PMID 33967693, 34687331, 16374168
- ABHD5: ExTRI2; PMID 36376950
- CCL15: ExTRI2; PMID 16364464
- PFN1: ExTRI2 (2 up, 0 down); PMID 20854846, 20717968
- GJB2: ExTRI2; PMID 12064607
- NPPA: ExTRI2 (5 up, 1 down); PMID 15961069, 9162028, 9584192, 9488659, 9295358
- CAV3: ExTRI2; PMID 23058350
- NDRG1: ExTRI2 (4 up, 0 down); PMID 28803608, 34662721, 29738439
- VIM: ExTRI2 (13 up, 0 down); PMID 24802135, 33019717, 36404583, 25270024, 23890137, 16989819, 30628825, 35768842 and 8 more
- PTX3 (pentraxin 3): ExTRI2 (15 up, 0 down); PMID 16339571, 26644796, 21465531, 32427938, 28965650, 27889356, 36562002, 12832416
- RUBCN: ExTRI2 (2 up, 0 down); PMID 27605885
- CFH: ExTRI2; PMID 30642982
- MIR130B: ExTRI2; PMID 28748534
- ATL1: ExTRI2; PMID 22461429
- RRAS: ExTRI2 (2 up, 0 down); PMID 33159887, 10777559
- SH3BP5: ExTRI2 (4 up, 0 down); PMID 34331779, 21844199, 15158451, 30463289, 23861391, 12167088, 15506969, 26032505
- HSD3B1: ExTRI2 (3 up, 1 down); PMID 37393747, 32163131, 36362361
- PIEZO1: ExTRI2; PMID 28670382
- VEGFA: ExTRI2 (148 up, 12 down); PMID 21702955, 12397601, 26713602, 19553068, 21348596, 15824967, 28561373, 10849421 and 94 more
- GJA5: ExTRI2; PMID 21053276
- BRINP3: ExTRI2; PMID 25251368
- GSR (glutathione-disulfide reductase): ExTRI2; PMID 25037998
- SLC7A11: ExTRI2 (2 up, 1 down); PMID 29348845, 37816731, 37888720
- BAX: ExTRI2 (92 up, 11 down); PMID 33690262, 29045468, 21761364, 25560393, 11208715, 23564507, 18606492, 29330470 and 104 more
- TRPV4: ExTRI2; PMID 34499186
- CD209 (CD209 molecule): ExTRI2; PMID 21239715
- CTTN (cortactin): ExTRI2 (2 up, 0 down); PMID 34197673
- CYGB: ExTRI2 (2 up, 0 down); PMID 28916723, 25781201
- GDF10: ExTRI2; PMID 23466956
- MAP3K4: ExTRI2 (2 up, 0 down); PMID 16157600, 30217450, 30158520
- MUC5AC: ExTRI2 (18 up, 2 down); PMID 34167450, 30935901, 21773870, 26165014, 36165197, 25917032, 38004599, 32140039 and 8 more
- MIP: ExTRI2 (3 up, 0 down); PMID 15145928
- SRXN1: ExTRI2; PMID 32949970, 20826812
- S100A6: ExTRI2; PMID 30118888
- MMP12: ExTRI2 (6 up, 1 down); PMID 32464598, 20051654, 19188913, 25435370, 30510777, 29523595, 33660100
- AICDA: ExTRI2 (3 up, 0 down); PMID 21169521, 25160932
- MAP3K1: ExTRI2; PMID 24567356, 17894894
- CTSZ: ExTRI2; PMID 19090485
- ITGAM: ExTRI2 (2 up, 0 down); PMID 16951367, 32800928
- CDKN2B: ExTRI2; PMID 26637668, 26472167
- CD44: ExTRI2 (10 up, 2 down); PMID 12421945, 16908592, 15923644, 26694167, 23890137, 29200841
- SPARC: ExTRI2 (2 up, 0 down); PMID 23513064, 36462647
- KIT: ExTRI2; PMID 37141385
- IGF2R: ExTRI2 (3 up, 0 down); PMID 28473244, 27122769, 23411318
- GATA6: ExTRI2; PMID 19628789
- SLC11A2: ExTRI2 (2 up, 0 down); PMID 28672025, 26572590
- ACAT1: ExTRI2; PMID 19269342, 20870032, 12538624
- PHB1: ExTRI2; PMID 21961024
- SOSTDC1: ExTRI2; PMID 31815038
- MAP4K4: ExTRI2 (3 up, 0 down); PMID 16455978, 37647682, 38084701
- CRH: ExTRI2; PMID 28189027
- PMAIP1: ExTRI2 (10 up, 0 down); PMID 23593480, 29799788, 33202325, 26606677, 30883017, 15542843, 18058804, 25404713 and 1 more
- NOTCH1: ExTRI2 (4 up, 0 down); PMID 31450635, 27941886, 28981109
- AHR: ExTRI2 (2 up, 1 down); PMID 34160206, 17959153, 14570754
- CHAC1: ExTRI2 (2 up, 0 down); PMID 27986595, 33301427
- SP7: ExTRI2 (6 up, 1 down); PMID 16000303, 36210811, 29498687, 23775473, 25994505, 24635197, 19016586
- BCL2L11: ExTRI2 (63 up, 5 down); PMID 21655183, 15634885, 22201186, 31401057, 16158421, 20974135, 23285061, 30158520 and 56 more
- EGR1: ExTRI2 (58 up, 2 down); PMID 23632636, 18281687, 10050043, 26124921, 25004251, 32705506, 23422267, 17065146 and 38 more
- FLI1: ExTRI2 (2 up, 0 down); PMID 24681962
- BTN2A1: ExTRI2; PMID 36632221
- MAPK9 (mitogen-activated protein kinase 9): ExTRI2 (6 up, 1 down); PMID 33019717, 37984481, 9407138, 12760970, 10022881, 15642137, 15557436, 32782712
- TBP: ExTRI2 (3 up, 0 down); PMID 19620725, 17074809
- HRK: ExTRI2 (17 up, 0 down); PMID 16524368, 19629134, 19304750, 16005241, 22773666, 17428807, 21300140, 23580416 and 1 more
- MGMT: ExTRI2; PMID 24316756
- JAM3: ExTRI2; PMID 35768842
- RFNG: ExTRI2; PMID 31529314
- TNMD: ExTRI2; PMID 36513131
- GNAI3: ExTRI2; PMID 34803495
- IFIT3: ExTRI2 (5 up, 0 down); PMID 17933493, 25650658
- HMGB1: ExTRI2 (16 up, 1 down); PMID 22527657, 29298863, 34294368, 28677786, 34838764, 16920974, 25064435, 23460269 and 7 more
- BMAL1: ExTRI2 (2 up, 0 down); PMID 27117143, 33287957
- RHOA: ExTRI2; PMID 33770099
- PTGER4: ExTRI2; PMID 29100274
- JUNB: ExTRI2 (3 up, 0 down); PMID 37661632, 8917518, 8945519, 9405416, 22443687, 19339050, 30269025, 18048365
- CASP8 (caspase 8): ExTRI2 (6 up, 1 down); PMID 19555659, 19605759, 17659258, 30868675, 14532003
- CCL2: ExTRI2 (137 up, 9 down); PMID 16186362, 28450294, 31189648, 25267210, 25681429, 28025994, 19107603, 22410671 and 104 more
- SF1: ExTRI2; PMID 22199361
- CD163: ExTRI2; PMID 22807450
- CCL8: ExTRI2; PMID 25993292
- CALCB: ExTRI2; PMID 17481780
- PODXL: ExTRI2 (2 up, 0 down); PMID 24788963
- NCOA4: ExTRI2 (2 up, 1 down); PMID 32810738, 36907253
- CRTAM: ExTRI2; PMID 19695707
- DEFB1: ExTRI2; PMID 34564993
- SCARA3 (scavenger receptor class A member 3): ExTRI2; PMID 35578316
- IL32: ExTRI2 (7 up, 0 down); PMID 19248119, 27173130, 25157456, 22413812
- DDIT4: ExTRI2; PMID 33301427
- TXNIP: ExTRI2 (4 up, 3 down); PMID 25600403, 28669627, 19932085, 37547922, 29813102, 37771555, 18270325
- MAP4K1: ExTRI2 (3 up, 0 down); PMID 16449643, 11278340, 14557276
- PPP2R5C: ExTRI2; PMID 22354990
- CYP1A1: ExTRI2 (4 up, 2 down); PMID 15272135, 18078826, 34245564, 17959153, 14570754, 19961161
- ECE1: ExTRI2 (2 up, 0 down); PMID 30185506, 28025386
- PTGDS: ExTRI2 (3 up, 0 down); PMID 19094210, 20382172, 19181746
- BAK1: ExTRI2 (13 up, 1 down); PMID 15885356, 16158421, 31815003, 19010820, 24287204, 16529740, 19780038, 23697557 and 7 more
- KRT5: ExTRI2; PMID 24714933
- TP53 (tumor protein p53): ExTRI2 (65 up, 20 down); PMID 29063978, 26363315, 25113506, 12807754, 18607537, 23564507, 12534344, 11108663 and 85 more
- ACTG2: ExTRI2; PMID 12075473
- KEAP1: ExTRI2; PMID 29273684, 19822148
- IFI27: ExTRI2; PMID 19583803
- BCL2L1: ExTRI2 (12 up, 9 down); PMID 26592553, 18758060, 22472731, 14645003, 16455978, 12083761, 9430725, 34534615 and 17 more
- PTCH1: ExTRI2; PMID 26235742
- EIF2AK3: ExTRI2 (2 up, 0 down); PMID 34975299, 26139609, 32615282
- PPARGC1A (PPARG coactivator 1 alpha): ExTRI2 (4 up, 6 down); PMID 20143420, 26558630, 31447676, 25360475, 29436167, 31358627, 18487450
- BHLHE41: ExTRI2 (2 up, 0 down); PMID 24446161
- COL1A2: ExTRI2 (7 up, 4 down); PMID 11295527, 12393755, 35432206, 12920208, 33309320, 22581442, 19565505
- FASN: ExTRI2 (6 up, 0 down); PMID 17463161, 31118679, 16925113, 18022396, 33900847
- ISG15: ExTRI2; PMID 31428903
- PTMA: ExTRI2 (3 up, 0 down); PMID 27751820, 26517516, 25451688
- NFKB1: ExTRI2; PMID 24213573
- CYP2E1: ExTRI2 (4 up, 0 down); PMID 23519123, 30706943, 30248539, 22486562
- LOXL3: ExTRI2; PMID 21546528
- MIR210: ExTRI2; PMID 34545968
- AQP9: ExTRI2 (3 up, 0 down); PMID 29523003
- IL5: ExTRI2; PMID 26302934
- SNCA: ExTRI2 (3 up, 2 down); PMID 24265868, 15680548, 12868068, 31707034
- NCSTN: ExTRI2; PMID 18667537
- CAMK2G: ExTRI2 (2 up, 0 down); PMID 29360953, 18650497, 22215519
- XBP1: ExTRI2 (5 up, 0 down); PMID 33500388, 26599511, 19952270, 35270009, 31135066, 36252772
- SCG2: ExTRI2 (2 up, 0 down); PMID 17962349, 26378181
- IL18BP: ExTRI2; PMID 20131228
- MMP9 (matrix metallopeptidase 9): ExTRI2 (189 up, 25 down); PMID 11326313, 19299915, 30452882, 19298660, 17643435, 12031798, 19714632, 18661553 and 163 more
- SCD: ExTRI2 (2 up, 0 down); PMID 16162944
- CCL27 (C-C motif chemokine ligand 27): ExTRI2; PMID 24710735
- ADH1A: ExTRI2 (2 up, 0 down); PMID 23047944
- FUT4: ExTRI2; PMID 29278651
- CDK2: ExTRI2 (7 up, 1 down); PMID 38143751, 31014575, 24132550, 17655502, 29791873, 22411628, 18571148
- IL1B: ExTRI2 (96 up, 6 down); PMID 21496481, 15996190, 33581128, 22520385, 31951974, 22450316, 34578957, 29276516 and 86 more
- ITGA5: ExTRI2 (2 up, 0 down); PMID 33081836, 15825163
- XAF1 (XIAP associated factor 1): ExTRI2 (5 up, 0 down); PMID 19056926, 27349281, 35274103
- CEBPD: ExTRI2 (6 up, 0 down); PMID 28887384, 17965828, 19800021, 22396222
- LRP5: ExTRI2; PMID 24479426
- RCAN1: ExTRI2 (2 up, 0 down); PMID 28712932, 18641051
- GRIN1: ExTRI2; PMID 31904546
- CCNA2: ExTRI2 (7 up, 2 down); PMID 9030549, 27834787, 15976518, 38143751, 21764057, 23874538, 12429981, 25445542
- CREB3L3: ExTRI2; PMID 21693703
- FOSL1: ExTRI2 (9 up, 0 down); PMID 20703218, 20353950, 14565943, 11280724, 15528491, 18249159, 27685628, 12665585 and 2 more
- NGFR: ExTRI2 (2 up, 0 down); PMID 33253821
- PCSK9: ExTRI2; PMID 28232185
- PTPN1: ExTRI2 (6 up, 1 down); PMID 22580159, 22807119, 33058302, 33754583
- PTPN12: ExTRI2; PMID 10962206
- MAP1LC3B: ExTRI2; PMID 37796396
- SERPINH1: ExTRI2 (3 up, 0 down); PMID 22718885, 27029240, 24975097
- ADARB1: ExTRI2 (4 up, 0 down); PMID 23139803
- ADRA2C: ExTRI2 (11 up, 2 down); PMID 32407896, 37773889, 18487435
- HAMP: ExTRI2 (6 up, 0 down); PMID 30269025, 29217822, 35408955
- CPEB1: ExTRI2 (2 up, 0 down); PMID 31521690, 21620800
- SKP2: ExTRI2; PMID 21533006
- SELE: ExTRI2 (24 up, 2 down); PMID 9006914, 21659524, 17371946, 17126899, 8691131, 20937831, 20484867, 21718796 and 9 more
- IRF7: ExTRI2 (3 up, 0 down); PMID 10728664
- ESR2: ExTRI2 (2 up, 0 down); PMID 26394174
- ARL6IP5: ExTRI2; PMID 17479408
- CPT1A: ExTRI2 (2 up, 1 down); PMID 34555423, 35750235, 21348853
- FOXO4: ExTRI2 (2 up, 0 down); PMID 18687668, 21567078, 15538382, 18272820
- IL17A (interleukin 17A): ExTRI2 (3 up, 1 down); PMID 23159439, 22818182, 22617429, 22683003
- NFKB2: ExTRI2; PMID 24213573
- IVL: ExTRI2 (4 up, 0 down); PMID 24515279, 30417461, 16480952, 23528210
- FOSB: ExTRI2 (4 up, 0 down); PMID 26511382, 16984917, 24039801, 18048365
- PAX2: ExTRI2 (3 up, 0 down); PMID 12756228, 11700324, 14532124
- ASIC3 (acid sensing ion channel subunit 3): ExTRI2; PMID 14522957
- IL31RA: ExTRI2; PMID 20849534
- CXCL16: ExTRI2 (5 up, 0 down); PMID 35512476, 15890643, 30662622
- IFI16: ExTRI2; PMID 33298947
- PPP1R14A: ExTRI2; PMID 22538237
- CHPF: ExTRI2 (2 up, 0 down); PMID 28608941
- FZD10: ExTRI2; PMID 33804101
- MAP3K14 (mitogen-activated protein kinase kinase kinase 14): ExTRI2; PMID 9582383
- MCM6: ExTRI2; PMID 21538324
- ENG: ExTRI2 (4 up, 1 down); PMID 12947156, 27306149
- PLIN5: ExTRI2; PMID 31614673
- NOS2 (nitric oxide synthase 2): ExTRI2 (148 up, 14 down); PMID 17122328, 17322004, 12606553, 14698847, 23143065, 23022406, 16504051, 16374168 and 124 more
- ERP29: ExTRI2 (2 up, 0 down); PMID 34572494
- ENDOG: ExTRI2; PMID 21460199
- LBP: ExTRI2; PMID 23194012
- SCN10A: ExTRI2; PMID 32101460
- CDKN1A: ExTRI2 (57 up, 24 down); PMID 16061660, 14506245, 15734884, 17307334, 12203364, 23742011, 18210215, 16651444 and 61 more
- NUP62 (nucleoporin 62): ExTRI2 (4 up, 1 down); PMID 25881548, 35346662, 30713663, 35123989, 34997949, 33573023
- DNAJB4: ExTRI2 (2 up, 0 down); PMID 18794131
- TGFA: ExTRI2; PMID 36343453
- GATA4: ExTRI2 (4 up, 0 down); PMID 21053276, 36652042, 29932238, 25108436
- EPHX2: ExTRI2 (2 up, 0 down); PMID 36035373, 25614461
- DAPK3: ExTRI2; PMID 34822840
- IRS1: ExTRI2 (11 up, 13 down); PMID 10967115, 21119656, 12458213, 16736133, 16707456, 14550547, 26698173, 22832498 and 21 more
- DDIT3: ExTRI2 (40 up, 0 down); PMID 21783934, 21472432, 15130668, 31814016, 20157774, 18006442, 17049495, 30561076 and 30 more
- MTF1: ExTRI2; PMID 11551972
- DUSP26: ExTRI2; PMID 26924229
- MRGPRX2: ExTRI2; PMID 30979016
- CASP3: ExTRI2 (66 up, 10 down); PMID 32210721, 21996423, 16787641, 29434974, 33690262, 17005604, 30728344, 22719931 and 72 more
- CES2: ExTRI2; PMID 8947558
- MIR26A1: ExTRI2; PMID 26107166
- CXCL3: ExTRI2 (23 up, 0 down); PMID 21112343, 29170451, 15829306, 26838746, 33967693, 29628463, 14644930, 21507677 and 12 more
- TBX5: ExTRI2; PMID 30095216
- SHC1: ExTRI2 (3 up, 0 down); PMID 32856499, 26703444, 26868434
- PRDX3: ExTRI2 (3 up, 0 down); PMID 28828729
- CCND1: ExTRI2 (45 up, 15 down); PMID 12668975, 11867622, 21726611, 19909792, 24797581, 19519318, 22550166, 33652909 and 52 more
- MYC (MYC proto-oncogene, bHLH transcription factor): ExTRI2 (23 up, 4 down); PMID 28501460, 35844787, 24104553, 14523011, 14625288, 21997212, 31942184, 19033664 and 22 more
- IFNG (interferon gamma): ExTRI2 (20 up, 1 down); PMID 15735741, 11943142, 34724561, 19135025, 22440610, 16237070, 21176401, 17521731 and 12 more
- LGALS1: ExTRI2 (2 up, 0 down); PMID 37215991
- WNT7B: ExTRI2 (2 up, 0 down); PMID 33804101, 18177422
- H2AX: ExTRI2; PMID 16857581, 24506253
- FMOD: ExTRI2; PMID 31831391
- RIPK3: ExTRI2 (3 up, 1 down); PMID 31601679, 25939952, 29391237, 31658855
- FGF2: ExTRI2 (6 up, 1 down); PMID 25374926, 10705989, 30757966, 26800359, 9456251, 9895234
- CXCL9: ExTRI2; PMID 22676364
- RAP1A: ExTRI2; PMID 31401046
- TNFRSF6B: ExTRI2; PMID 15893696
- IRF3: ExTRI2 (4 up, 1 down); PMID 19211767, 10747925, 37314341, 30254586, 26601118
- ACTA1: ExTRI2 (14 up, 1 down); PMID 29116196, 31112061, 23494140, 33494094, 33952842, 26873752, 24486572, 28408888 and 7 more
- LILRB1: ExTRI2; PMID 24038602
- CRYAB: ExTRI2 (2 up, 0 down); PMID 16680485, 26066304
- SERPINF2: ExTRI2 (2 up, 0 down); PMID 20008146, 32237065
- TNFRSF10B (TNF receptor superfamily member 10b): ExTRI2 (75 up, 2 down); PMID 32200503, 17470478, 14561739, 27569287, 26469969, 22065586, 20157774, 18794136 and 38 more
- SLC5A1: ExTRI2 (2 up, 0 down); PMID 30503674
- SP4: ExTRI2; PMID 28154524
- TNFSF10: ExTRI2 (10 up, 0 down); PMID 16099454, 29088769, 25827060, 22435755, 16442178, 26503984, 36291141, 19223550
- APOB: ExTRI2 (4 up, 0 down); PMID 17647275, 28602806, 26456051
- FOXP3: ExTRI2 (3 up, 0 down); PMID 27347335, 19235539
- NFATC2 (nuclear factor of activated T cells 2): ExTRI2 (4 up, 0 down); PMID 15743762
- NR5A1: ExTRI2; PMID 37393747
- IL9: ExTRI2; PMID 20483637
- CXCL1: ExTRI2 (14 up, 0 down); PMID 25301363, 35074346, 23665907, 28637660, 24487964, 36949482, 30073566, 17513787 and 2 more
- ERBB2: ExTRI2; PMID 17990290, 27279438
- ROR2: ExTRI2 (2 up, 0 down); PMID 33804101, 34440262
- HLA-DRB4 (major histocompatibility complex, class II, DR beta 4): ExTRI2 (7 up, 0 down); PMID 33632873, 22447040, 22681760, 19223550, 22895172
- MYCN: ExTRI2; PMID 24213573
- STK24: ExTRI2; PMID 21277991, 18040775
- JUN: ExTRI2 (257 up, 12 down); PMID 35563758, 12853483, 15068801, 26637668, 10617104, 17074809, 19235539, 11281649 and 335 more
- ACKR3: ExTRI2; PMID 37392994
- GSTP1: ExTRI2 (2 up, 0 down); PMID 17263507, 20382172, 18081878
- MIR132: ExTRI2; PMID 30622031
- PER2: ExTRI2; PMID 22267733
- HSPA1A: ExTRI2 (7 up, 1 down); PMID 24070736, 16306130, 16036326, 16651615, 9642282, 12937165, 21682692
- PDGFB: ExTRI2 (4 up, 0 down); PMID 10506481, 22004089
- NOTCH4 (notch receptor 4): ExTRI2; PMID 34988077
- COL1A1: ExTRI2 (6 up, 0 down); PMID 35432206, 33019495, 28408888, 31385019
- JAML: ExTRI2; PMID 26511382
- ANGPT1: ExTRI2 (4 up, 0 down); PMID 21550286, 15694363
- AANAT: ExTRI2 (2 up, 0 down); PMID 16024134
- HOXC10 (homeobox C10): ExTRI2; PMID 32206125
- IKBKB: ExTRI2; PMID 24213573
- FBXL2 (F-box and leucine rich repeat protein 2): ExTRI2; PMID 32205409
- IGFBP6: ExTRI2 (2 up, 0 down); PMID 18982452
- MAFB: ExTRI2; PMID 29609096
- IL19: ExTRI2 (2 up, 0 down); PMID 34932373
- OLR1: ExTRI2 (3 up, 0 down); PMID 21077940, 32003295
- STAR: ExTRI2 (6 up, 2 down); PMID 32199951, 37393747, 32163131, 33129993, 16123165
- POLM (DNA polymerase mu): ExTRI2; PMID 23922701
- MPO: ExTRI2; PMID 27411461
- PPP3CC: ExTRI2 (2 up, 0 down); PMID 38167059
- PTHLH: ExTRI2 (3 up, 0 down); PMID 10749150, 12700162
- F12 (coagulation factor XII): ExTRI2 (3 up, 0 down); PMID 20142324
- TMPRSS11D: ExTRI2 (2 up, 0 down); PMID 17601799
- TUBB3: ExTRI2; PMID 24913968
- CIDEC: ExTRI2 (2 up, 0 down); PMID 23515281, 21636835
- CYP19A1: ExTRI2 (12 up, 0 down); PMID 26394174, 26059638, 27117143, 17875734, 23652009, 21393445, 20096755
- BTRC: ExTRI2 (2 up, 0 down); PMID 11375388
- GATA3: ExTRI2 (2 up, 0 down); PMID 33185864, 27589684
- CXCR4: ExTRI2 (3 up, 0 down); PMID 23054609, 22151395, 23075330
- PXN: ExTRI2 (4 up, 0 down); PMID 18394890, 10962206, 23890137, 26518652, 16814769, 14657652, 16760468, 18356158 and 1 more
- MEPE: ExTRI2; PMID 20929719
- SFTPA1: ExTRI2 (3 up, 1 down); PMID 21112663, 35689653
- SERPINE2: ExTRI2 (2 up, 0 down); PMID 23949634, 12637337
- ATF4: ExTRI2 (6 up, 0 down); PMID 19016586, 22790938, 30647960, 28440222, 24587347
- IFNB1: ExTRI2 (12 up, 2 down); PMID 28284523, 17892396, 22654113, 11441823, 11150300, 27795299, 20728939, 37314341 and 5 more
- MMP28: ExTRI2; PMID 38042209
- GABARAPL1: ExTRI2; PMID 23677253
- PAK3: ExTRI2; PMID 9234703, 34381046
- AVP: ExTRI2 (2 up, 0 down); PMID 31640965
- NTF3: ExTRI2 (3 up, 0 down); PMID 22544632
- RBM3: ExTRI2; PMID 35930183
- CDH11: ExTRI2; PMID 31160603
- SMURF1: ExTRI2 (5 up, 0 down); PMID 23042144, 24631292
- MAP2K4: ExTRI2 (10 up, 3 down); PMID 16794604, 23633919, 30878547, 31369289, 33610944, 10611240, 24556602, 16300886 and 8 more
- STC1: ExTRI2; PMID 37400459, 27459971
- ENTPD1: ExTRI2; PMID 26549640
- EPHB6: ExTRI2; PMID 28826721
- CTSS: ExTRI2; PMID 29511338
- MAPK1: ExTRI2 (8 up, 5 down); PMID 38099475, 35173528, 37849727, 29022012, 18702686, 12738796, 27012093, 22245064 and 5 more
- ODF2: ExTRI2; PMID 23458833
- FOXO3: ExTRI2 (6 up, 3 down); PMID 28099944, 26171786, 27532863, 34771123, 22297293, 33649241, 34952043, 32615282 and 3 more
- HLA-DQB2: ExTRI2; PMID 35877732
- SPRR3: ExTRI2; PMID 29770357
- PCK1: ExTRI2 (2 up, 0 down); PMID 25360475, 11584365
- DNM1L (dynamin 1L): ExTRI2; PMID 31756635
- EOMES: ExTRI2 (2 up, 2 down); PMID 16564547, 21600798, 16237070
- RUNX1 (RUNX family transcription factor 1): ExTRI2 (3 up, 0 down); PMID 33135824, 24681962
- TFPI: ExTRI2; PMID 20442653
- TRPA1: ExTRI2 (2 up, 0 down); PMID 31659953, 33805042
- MAP3K8: ExTRI2 (3 up, 0 down); PMID 10896655, 35982895
- RAB7A: ExTRI2; PMID 24683188
- NAMPT (nicotinamide phosphoribosyltransferase): ExTRI2 (8 up, 0 down); PMID 21542902, 31957305, 21694775, 24649111, 29393413
- PRDX5: ExTRI2 (3 up, 0 down); PMID 20345759
- ATF3: ExTRI2 (36 up, 3 down); PMID 29605296, 25518930, 21472432, 18178318, 14723708, 27659012, 26637668, 28468511 and 30 more
- CXCR5: ExTRI2; PMID 11211936
- SQSTM1: ExTRI2 (11 up, 2 down); PMID 26762228, 20103647, 31591651, 20458181, 21937211, 32855642, 31685029, 33584322
- BID (BH3 interacting domain death agonist): ExTRI2 (7 up, 2 down); PMID 19060338, 28185768, 18594987, 19524035, 23677253, 18347148, 18464930, 26083398 and 3 more
- THBS1 (thrombospondin 1): ExTRI2 (9 up, 4 down); PMID 14583433, 16650813, 21333695, 22592401, 29408825
- CTHRC1: ExTRI2; PMID 33804101
- MICA: ExTRI2; PMID 23860405, 17699811
- PLIN2: ExTRI2; PMID 36376950
- LEP: ExTRI2 (5 up, 2 down); PMID 21806545, 36977414, 25573199, 24410132, 29806975
- EPHB2: ExTRI2 (2 up, 0 down); PMID 25643922

Regulator: MAPK8 (mitogen-activated protein kinase 8)
